Pathway figure: Immune responses induced by radiotherapy
Paper: Rationale of combination of anti-PD-1/PD-L1 antibody therapy and radiotherapy for cancer treatment. Hiro Sato, et al. Int J Clin Oncol. 2020;25(5):801-809. PMC7192886, F1
Candidate Homo sapiens genes, from OCR of the figure and alias matching: TAM, HMGB1, TLR4, ATM, ATR, CGAS, IRF1, EGFR, IFNG

Caption: Immune responses induced by radiotherapy. Radiotherapy induces both immune stimulative and immune suppressive responses. Left side: radiotherapy (RT) causes immunogenic cell death (ICD), which releases HMGB1 and ATP, and expresses calreticulin. ICD recruits and activates DC in the tumour microenvironment, resulting in cytotoxic T cell activation. DNA double-strand breaks generate micronuclei, which activate the cGAS–STING pathway, which then upregulates the release of type I IFN. Right side: RT recruits immune suppressors, such as M2 tumour-associated macrophages (TAMs), myeloid-derived suppressor cells (MDSCs) and regulatory T cells (Tregs). As a mechanism of PD-L1 expression induced by RT the following four pathways have been reported: (1) IFN/IL-6, (2) EGFR, (3) DNA damage and repair signal, and (4) cGAS–STING. In any of the routes, finally PD-L1 expression is induced via the STAT/IRF pathway
